Effects of BDNF and NGF on the cell signaling processes that potentially lead to cellular effects with the end results of neuroregeneration or neurorepair
Delivery of Neuroregenerative Proteins to the Brain for Treatments of Neurodegenerative Brain Diseases. Eric T. Ebert, et al. Life (Basel). 2024 Nov;14(11). PMC11595909, F1

The effects of BDNF and NGF on the cell signaling processes that potentially lead to cellular effects with the end results of neuroregeneration or neurorepair. BDNF binds to a homodimeric form of TrkB receptor, and NGF binds to a homodimeric form of TrkA receptors on the cell surface. Upon binding of BDNF and NGF to TrkB and TrkA, respectively, they stimulate SHC pathway activation to activate PIK3, followed by activation of PDK1 and Akt signaling pathways to generate axonal growth and cell survival. The second SHC pathway is via MEK that activates ERK and MAPK, followed by activation CREB to generate cell differentiation, proliferation, survival, and BDNF promotor transcription. BDNF activates the PLC pathway, followed by activation of IP3 and CAMK signals for generating synaptic plasticity and neurotransmission. The PLC pathway also activates DAG and PKC signals for cell survival and synaptic plasticity. Abbreviations: NGF, nerve growth factor; BDNF, brain-derived neurotrophic factor; TrkA, tropomyosin related kinase A; TrkB, tropomyosin-related kinase B; SHC, Src homology and collagen; PI3K, phosphatidylinositol 3-kinase; PDK1, 3′-phosphoinosotide-dependent kinase-1; AKT, protein kinase B; MEK, mitogen-activated protein kinase kinase; MAPK, mitogen-activated protein kinase; CREB, cAMP response element-binding protein; IP3, inositol triphosphate; CAMK, Ca2+/calmodulin-dependent protein kinase; DAG, diacylglycerol; PKC, protein kinase C

Possible Homo sapiens genes, matched automatically to the figure's text: NGF, BDNF, PDK1
